arabinan degradation locus of Bacteroides intestinalis DSM 17393 (PUL0793)

Experimentally studied polysaccharide utilization locus (dbCAN-PUL).
Substrate: arabinan
Direction: degradation
Organism: Bacteroides intestinalis DSM 17393
Genome: NZ_ABJL02000006.1, 46951-77011
Loci: BACINT_RS02330-BACINT_RS02395 (BACINT_00512-BACINT_00527)
Evidence: enzyme activity assay, quantification of reaction product reducing ends, RNA-seq, differential gene expression, NMR, MALDI-TOF/MS, gas chromatography and mass spectrometry, bicinchoninic acid (BCA) assay, recombinant protein expression
PMID: 39443715
CAZyme families: CE1,GH127,GH146,GH43_34|CBM32,GH97

Genes in order:

BACINT_RS02330, 1-3975 (-): transcription factor, HTH_AraC,DBD-SUPERFAMILY + 0035607
BACINT_RS02335, 3972-4856 (-): DMT family transporter
BACINT_RS02340, 4903-6225 (-): DUF6055 domain-containing protein
BACINT_RS02345, 6243-8576 (-): CAZyme, GH146
BACINT_RS02350, 8598-10082 (-): DUF6055 domain-containing protein
BACINT_RS02355, 10198-11184 (-): DUF4859 domain-containing protein
BACINT_RS02360, 11203-12873 (-): RagB/SusD family nutrient uptake outer membrane protein
BACINT_RS02365, 12888-15914 (-): transporter, TC 1.B.14.6.1
BACINT_RS02370, 15982-18417 (-): CAZyme, GH127
BACINT_RS02375, 18718-19821 (+): transcription factor, DBD-SUPERFAMILY + 0043758
BACINT_RS02380, 20174-22900 (+): CAZyme, GH97
BACINT_RS02385, 22968-25370 (+): CAZyme, GH43_34 + CBM32
BACINT_RS02390, 25393-27798 (+): CAZyme, GH127
BACINT_RS02395, 27812-30061 (+): CAZyme, CE1